Automatic matches of the figure's words to Homo sapiens gene names (unchecked): CD28, CD80, CD86, CD4, APC

Caption: Mechanisms of PD-1 action on T-cells. Engagement of PD-1 with its ligand PD-L1 induces an intracellular inhibitory pathway to inhibit costimulatory CD28-activated PI3K pathways. As a result, gluconeogenesis and glucose uptake decrease, leading to T-cell exhaustion. Bcl-xL, B-cell lymphoma-extra large; PD-L1, programmed death-ligand 1. [© 2019 Illustration Presentation ENDOCRINE SOCIETY].
Paper: Endocrine Toxicity of Cancer Immunotherapy Targeting Immune Checkpoints. Lee-Shing Chang, et al. Endocr Rev. 2019 Feb;40(1):17-65. PMC6270990, Figure 2
Pathway figure: PD-1 action on T-cells
